Curated chemical-gene interactions, Comparative Toxicogenomics Database
Organism: Drosophila melanogaster

Interactions in context:
- the compound inhibits the reaction [gamma-Aminobutyric Acid results in increased activity of [GRD protein binds to LCCH3 protein]] (PMID 15148245)
- the compound inhibits the reaction [gamma-Aminobutyric Acid results in increased activity of RDL protein] (PMID 9257933)
- RDL gene mutant form results in decreased susceptibility to the compound (PMID 17074045, 9014156)
- RDL protein mutant form results in decreased susceptibility to the compound (PMID 7527461)

Compound: Picrotoxin (MeSH D010852)
